Drug: Ointment, white (USP)
KEGG drug D05239
Also called: White ointment (JP18)

## Properties
* Component: White beewax, Sorbitan sesquioleate, White petrolatum

## Efficacy
* Pharmaceutic aid (ointment base, oleaginous)

## Classification
* Therapeutic category of drugs in Japan > 7  Agents not mainly for therapeutic purpose > 71  Dispensing medicines > 712  Ointment bases > 7121  Oil bases
* Risk category of Japanese OTC drugs > Third-class OTC drugs > Inorganic and organic chemicals > White ointment
* Drugs listed in the Japanese Pharmacopoeia > Chemicals

## Comment
* Mixture of White beewax, Sorbitan sesquioleate and White petrolatum
* Therapeutic category: 7121
* Product: D05239<JP>

## Cross-references
* PubChem: 17398255
